MNXR106706: 3,4-dihydroxybenzoate carboxy-lyase (catechol-forming)

Reaction: 3,4-dihydroxybenzoate + H(+) = CO2 + catechol
Mass and charge balanced.
Compounds:
- 3,4-dihydroxybenzoate (MNXM1137687; chebi:36241), C7H5O4, charge -1, SMILES O=C([O-])C1=CC(O)=C(O)C=C1
- H(+) (MNXM1; mnx:PROTON), H, charge 1, SMILES [H+]
- CO2 (MNXM13; chebi:16526), CO2, charge 0, SMILES O=C=O
- catechol (MNXM731896; chebi:18135), C6H6O2, charge 0, SMILES OC1=CC=CC=C1O
EC numbers: 4.1.1.63 (protocatechuate decarboxylase)

The same reaction in each source database:
- KEGG R00822 (3,4-dihydroxybenzoate carboxy-lyase (catechol-forming); protocatechuate carboxy-lyase): 3,4-Dihydroxybenzoate <=> Catechol + CO2
- MetaCyc PROTOCATECHUATE-DECARBOXYLASE-RXN: protocatechuate + H+ => catechol + CO2
- Rhea 22416: 3,4-dihydroxybenzoate + H(+) = catechol + CO2
- ModelSEED rxn00593 (3,4-dihydroxybenzoate carboxy-lyase (catechol-forming); 3,4-dihydrobenzoate decarboxylase; Protocatechuate carboxy-lyase; R00822; protocatechuate carboxy-lyase; protocatechuate decarboxylase): H+ + Protocatechuate = CO2 + Catechol
